# Barrierpepsin (BAR1, UniProt P12630)

Organism: Saccharomyces cerevisiae S288C
EC: 3.4.23.35

## Regulation
Barrierpepsin activates (+) Mating factor alpha-2

## Function
This protein called "barrier activity" is excreted by yeast cells mating type a. It is probably a protease that cleaves alpha-factor and thus acts as an antagonist of this mating pheromone and establishes optimal pheromone concentration for conjugation. - UniProt